One subsystem of Yilmaz2016 - Genome scale metabolic model - Caenorhabditis elegans (iCEL1273) (BioModels MODEL1604210000), a genome-scale metabolic model of Caenorhabditis elegans: 2 reactions and 6 genes.

- apo iron-sulfur cluster protein + 2 L-Cysteine + 2 Fe3+ + ATP + H2O -> Iron-sulfur cluster protein + 2 L-Alanine + ADP + Phosphate + H+ in the mitochondria. iron-sulfur cluster biosynthesis, encoded by nfs-1 [B0205.6] and iscu-1 [Y45F10D.4] and (frh-1 or Y39B6A.3) and dnj-15 and hsp-6.
- Iron-sulfur cluster protein -> apo iron-sulfur cluster protein in the mitochondria. iron-sulfur cluster demand, no gene assigned.

Genes: nfs-1, iscu-1, frh-1, Y39B6A.3, dnj-15, hsp-6

Subsystem: Iron-sulfur cluster biosynthesis